MNXR174566: Mg2+-ATPase

Reaction: H(+) (MNXM1) [side 1] + ADP (MNXM40333) [side 1] + PC(16:1(9Z)/18:3(9Z,12Z,15Z)) (MNXM69386) [side 2] + phosphate (MNXM9) [side 1] = ATP (MNXM3) [side 1] + PC(16:1(9Z)/18:3(9Z,12Z,15Z)) (MNXM69386) [side 1] + H2O (WATER) [side 1]
Mass and charge balanced. Transport between compartments.
Compounds:
- H(+) (MNXM1; mnx:PROTON), H, charge 1, SMILES [H+]
- ADP (MNXM40333; chebi:456216), C10H12N5O10P2, charge -3, SMILES NC1=NC=NC2=C1N=CN2[C@@H]1O[C@H](COP(=O)([O-])OP(=O)([O-])[O-])[C@@H](O)[C@H]1O
- PC(16:1(9Z)/18:3(9Z,12Z,15Z)) (MNXM69386; chebi:89733), C42H76NO8P, charge 0, SMILES CC/C=C\C/C=C\C/C=C\CCCCCCCC(=O)O[C@H](COC(=O)CCCCCCC/C=C\CCCCCC)COP(=O)([O-])OCC[N+](C)(C)C
- phosphate (MNXM9; chebi:43474), HO4P, charge -2, SMILES [H]OP(=O)([O-])[O-]
- ATP (MNXM3; chebi:30616), C10H12N5O13P3, charge -4, SMILES NC1=NC=NC2=C1N=CN2[C@@H]1O[C@H](COP(=O)([O-])OP(=O)([O-])OP(=O)([O-])[O-])[C@@H](O)[C@H]1O
- H2O (WATER; mnx:WATER), H2O, charge 0, SMILES [H]O[H]
EC numbers: 3.6.3.1 (Transferred entry: 7.6.2.1)

The same reaction in each source database:
- ModelSEED rxn18239 (Mg2+-ATPase; 3.6.3.1-RXN.ce.metaexp.CPD-8277_CPD-8277; ATP phosphohydrolase (phospholipid-flipping); aminophospholipid-transporting ATPase; flippase; phospholipid-translocating ATPase): H2O [inside] + ATP [inside] + 1-(9Z-hexadecenoyl)-2-(9Z,12Z,15Z-octadecatrienoyl)-sn-glycero-3-phosphocholine [inside] = ADP [inside] + Phosphate [inside] + H+ [inside] + 1-(9Z-hexadecenoyl)-2-(9Z,12Z,15Z-octadecatrienoyl)-sn-glycero-3-phosphocholine [outside]
